MNXR129646: beta-lactamase

Reaction: clavulanate + H2O = Substituted beta-amino acid
Not balanced or not checked.
Compounds:
- clavulanate (MNXM5682; chebi:487869), C8H8NO5, charge -1, SMILES O=C([O-])[C@H]1/C(=C/CO)O[C@@H]2CC(=O)N21
- H2O (WATER; mnx:WATER), H2O, charge 0, SMILES [H]O[H]
- Substituted beta-amino acid (MNXM740674; sabiorkM:6865)
EC numbers: 3.5.2.6 (beta-lactamase)

The same reaction in each source database:
- SABIO-RK 10359: H2O + Clavulanic acid = Substituted beta-amino acid
